A molecular map in Homo sapiens.

Reactions and influences:
1. F-ATPase (F(1):F(0) (ATP5MG)) [mitochondrial matrix] => ATP synthase (F(1) (ATP5F1D:ATP5F1A:ATP5F1B:ATP5F1C:ATP5F1E:ATP5F1EP2):ATP5MK:ATP5IF1:ATP5MJ:MT-ATP6:F(0) (ATP5MC3:ATP5MF:MT-ATP8:ATP5PD:ATP5MC1:ATP5MC2:ATP5PO:ATP5ME:ATP5MG:ATP5PB:ATP5PF)) [mitochondrial matrix] (inhibited by Nsp6 [cell])
2. Nsp6 [cell] + ATP5MG [mitochondrion] => F-ATPase:Nsp6 (Nsp6:ATP5MG) [mitochondrial matrix] (association; PMID 32353859)
3. ADP [mitochondrial matrix] + Pi [mitochondrial matrix] => ATP [mitochondrial matrix] (association; catalysed by ATP synthase (F(1) (ATP5F1D:ATP5F1A:ATP5F1B:ATP5F1C:ATP5F1E:ATP5F1EP2):ATP5MK:ATP5IF1:ATP5MJ:MT-ATP6:F(0) (ATP5MC3:ATP5MF:MT-ATP8:ATP5PD:ATP5MC1:ATP5MC2:ATP5PO:ATP5ME:ATP5MG:ATP5PB:ATP5PF)) [mitochondrial matrix]; stimulated by H+ [mitochondrial matrix]; PMID 25991374)
4. ATP synthase (F(1) (ATP5F1D:ATP5F1A:ATP5F1B:ATP5F1C:ATP5F1E:ATP5F1EP2):ATP5MK:ATP5IF1:ATP5MJ:MT-ATP6:F(0) (ATP5MC3:ATP5MF:MT-ATP8:ATP5PD:ATP5MC1:ATP5MC2:ATP5PO:ATP5ME:ATP5MG:ATP5PB:ATP5PF)) [mitochondrial matrix] => H+ [mitochondrial matrix] (transport)
5. ATP synthase (F(1) (ATP5F1D:ATP5F1A:ATP5F1B:ATP5F1C:ATP5F1E:ATP5F1EP2):ATP5MK:ATP5IF1:ATP5MJ:MT-ATP6:F(0) (ATP5MC3:ATP5MF:MT-ATP8:ATP5PD:ATP5MC1:ATP5MC2:ATP5PO:ATP5ME:ATP5MG:ATP5PB:ATP5PF)) [mitochondrial matrix] stimulates mitochondrial energy production [mitochondrial matrix] (PMID 25991374)
6. O2 [mitochondrial matrix] + CYCS [mitochondrial matrix] + H+ [mitochondrial matrix] + ubiquinol [mitochondrial matrix] => O2- [mitochondrial matrix] + CYCS {reduced} [mitochondrial matrix] + Q [mitochondrial matrix] + H+ [mitochondrion] (catalysed by complex 3 (mt CYB subunit (MT-CYB:heme b):Fe-S subunit (UQCRFS1:Fe-S):UQCRFS1P1:UQCR10:UQCRC1:UQCRH:UQCRQ:BCS1L:UQCR11:UQCRB:UQCRC2:e-) [mitochondrial matrix]; PMID 25991374)
7. H+ [mitochondrial matrix] => H+ [mitochondrion] (transport; catalysed by complex 1 (beta supernumerary subunits (NDUFB1:NDUFB5:NDUFB6:NDUFB10:NDUFB2:NDUFB3:NDUFB4:NDUFB7:NDUFB8:NDUFB9:NDUFB11):Fe-S supernumerary subunits (NDUFS6:NDUFS4:NDUFS5):alpha supernumerary subunits (NDUFA3:NDUFA5:NDUFA8:NDUFA10 {phosphorylated}:NDUFAB1:NDUFA1:NDUFA2:COXFA4:NDUFA6:NDUFA7:NDUFA9:NDUFA11:NDUFA12:NDUFA13):NDUFS1:NDUFS7:NDUFV3:MT-ND4:MT-ND6:NDUFV2:NDUFS2:NDUFS3:NDUFS8:NDUFV1:MT-ND1:MT-ND2:MT-ND3:MT-ND5:MT-ND4L:e-) [mitochondrial matrix]; PMID 29464561)
8. superoxide [mitochondrial matrix] + H+ [mitochondrial matrix] => H2O2 [mitochondrial matrix] (catalysed by SOD1 [mitochondrial matrix]; PMID 26071769)
9. superoxide [mitochondrial matrix] + H+ [mitochondrial matrix] => H2O2 [mitochondrial matrix] (catalysed by SOD2 [mitochondrial matrix]; PMID 26071769)
10. H+ [mitochondrion] => ATP synthase (F(1) (ATP5F1D:ATP5F1A:ATP5F1B:ATP5F1C:ATP5F1E:ATP5F1EP2):ATP5MK:ATP5IF1:ATP5MJ:MT-ATP6:F(0) (ATP5MC3:ATP5MF:MT-ATP8:ATP5PD:ATP5MC1:ATP5MC2:ATP5PO:ATP5ME:ATP5MG:ATP5PB:ATP5PF)) [mitochondrial matrix] (transport)
11. H+ [mitochondrion] => ATP synthase (F(1) (ATP5F1D:ATP5F1A:ATP5F1B:ATP5F1C:ATP5F1E:ATP5F1EP2):ATP5MK:ATP5IF1:ATP5MJ:MT-ATP6:F(0) (ATP5MC3:ATP5MF:MT-ATP8:ATP5PD:ATP5MC1:ATP5MC2:ATP5PO:ATP5ME:ATP5MG:ATP5PB:ATP5PF)) [mitochondrial matrix] (transport; PMID 31115493)
12. e- => e- (transport; catalysed by CYCS {reduced} [mitochondrial matrix])
13. H2O2 [mitochondrial matrix] + hydroxide [mitochondrial matrix] => superoxide [mitochondrial matrix] + H+ [mitochondrial matrix] + H2O [mitochondrial matrix] (PMID 26071769)
14. H2O2 [mitochondrial matrix] + TXN2 [mitochondrial matrix] => H2O [mitochondrial matrix] + TXN2 [mitochondrial matrix] (catalysed by PRDXs (PRDX2:PRDX5:PRDX1:PRDX6:PRDX3) [mitochondrial matrix]; PMID 26071769)
15. H2O2 [mitochondrial matrix] + Fe2+ [mitochondrial matrix] => HO [mitochondrial matrix] + Fe3+ [mitochondrial matrix] + hydroxide [mitochondrial matrix] (PMID 26071769)
16. H2O2 [mitochondrial matrix] => ROS [mitochondrial matrix] (PMID 26071769)
17. H2O2 [mitochondrial matrix] + glutathione [mitochondrial matrix] => H2O [mitochondrial matrix] + glutathione disulfide [mitochondrial matrix] (catalysed by GPX4 [mitochondrial matrix], GPX1 [mitochondrial matrix]; PMID 26071769)
18. H2O2 [mitochondrial matrix] => H2O [mitochondrial matrix] (catalysed by CAT [mitochondrial matrix]; PMID 29464561)
19. superoxide [mitochondrial matrix] => ROS [mitochondrial matrix] (PMID 26071769)
20. superoxide [mitochondrial matrix] + Fe3+ [mitochondrial matrix] => O2 [mitochondrial matrix] + H+ [mitochondrial matrix] + Fe2+ [mitochondrial matrix] (PMID 26071769)
21. paraquat dication (paraquat:H+) [mitochondrial matrix] => paraquat [mitochondrial matrix] (catalysed by superoxide [mitochondrial matrix], complex 1 (beta supernumerary subunits (NDUFB1:NDUFB5:NDUFB6:NDUFB10:NDUFB2:NDUFB3:NDUFB4:NDUFB7:NDUFB8:NDUFB9:NDUFB11):Fe-S supernumerary subunits (NDUFS6:NDUFS4:NDUFS5):alpha supernumerary subunits (NDUFA3:NDUFA5:NDUFA8:NDUFA10 {phosphorylated}:NDUFAB1:NDUFA1:NDUFA2:COXFA4:NDUFA6:NDUFA7:NDUFA9:NDUFA11:NDUFA12:NDUFA13):NDUFS1:NDUFS7:NDUFV3:MT-ND4:MT-ND6:NDUFV2:NDUFS2:NDUFS3:NDUFS8:NDUFV1:MT-ND1:MT-ND2:MT-ND3:MT-ND5:MT-ND4L:e-) [mitochondrial matrix]; PMID 18039652, 26336579)
22. ROS [mitochondrial matrix] => (degraded) (requires SOD1 {desuccinylated, active} [mitochondrial matrix]; PMID 24140062)
23. ROS [mitochondrial matrix] stimulates reactive oxygen species metabolic process [mitochondrial matrix] (PMID 24140062)
24. hydroxide [mitochondrial matrix] + Fe2+ [mitochondrial matrix] => HO [mitochondrial matrix] + Fe3+ [mitochondrial matrix] (PMID 26071769)
25. O2 [mitochondrial matrix] => superoxide [mitochondrial matrix] (PMID 26071769)
26. paraquat [mitochondrial matrix] + O2 [mitochondrial matrix] => paraquat dication (paraquat:H+) [mitochondrial matrix] + superoxide [mitochondrial matrix] (PMID 26336579)
27. e- [mitochondrial matrix] + O2 [mitochondrial matrix] => O2- [mitochondrial matrix] (PMID 33599699)
28. TXN2 [mitochondrial matrix] + NADPH [mitochondrial matrix] => TXN2 [mitochondrial matrix] + NADP(+) [mitochondrial matrix] (catalysed by TXNRD2 [mitochondrial matrix]; PMID 12032145)
29. hydroxide [mitochondrial matrix] => ROS [mitochondrial matrix] (PMID 26071769)
30. glutathione disulfide [mitochondrial matrix] + NADPH [mitochondrial matrix] => glutathione [mitochondrial matrix] + NADP(+) [mitochondrial matrix] (catalysed by GSR [mitochondrial matrix]; PMID 26071769)
31. ATP5MG [mitochondrion] + F-ATPase (F(0):F(1)) [mitochondrial matrix] => F-ATPase (F(1):F(0) (ATP5MG)) [mitochondrial matrix] (association; PMID 11230166, 11042152, 29440398, 21524994)
32. complex 2 (Fe-S protein (SDHB:Fe-S):SDHD:flavoprotein (SDHA {acetylated}:FAD):SDHC) [mitochondrial matrix] => complex 2 (flavoprotein (FAD:SDHA):Fe-S protein (Fe-S:SDHB):SDHC:SDHD) {active} [mitochondrial matrix] (catalysed by SIRT3 [mitochondrial matrix], OXPHOS factors (complex 3 assembly (HCCS:BCS1L:COX7A2):Fe-S subunit assembly (NUBPL:FDXR:FDX2:LYRM7):complex 2 assembly (SDHAF2:SDHAF1):complex 4 assembly (CMC1:COA4:COA6:COA7:COX14:COX20:HIGD1A:CHCHD7:COA1:COA3:COA5:COA8:COX10:COX11:COX15:COX16:COX17:COX18:COX19:HIGD2A):complex 1 assembly (NDUFAF5:NDUFAF3:NUBPL:FOXRED1:COA1:DMAC1:NDUFAF4:NDUFAF1:ECSIT:NDUFAF2:ACAD9:DMAC2:COA7:NDUFAF6:NDUFAF7:NDUFAF8)) [mitochondrial matrix])
33. complex 2 (flavoprotein (FAD:SDHA):Fe-S protein (Fe-S:SDHB):SDHC:SDHD) {active} [mitochondrial matrix] => complex 2 (flavoprotein (FADH2:SDHA):Fe-S protein (SDHB:Fe-S):SDHD:SDHC) {active} [mitochondrial matrix] (catalysed by TCA [mitochondrial matrix]; PMID 31082116)
34. complex 2 (flavoprotein (FADH2:SDHA):Fe-S protein (SDHB:Fe-S):SDHD:SDHC) {active} [mitochondrial matrix] + Q [mitochondrial matrix] => complex 2 (flavoprotein (FAD:SDHA):Fe-S protein (Fe-S:SDHB):SDHC:SDHD) {active} [mitochondrial matrix] + ubiquinol [mitochondrial matrix] (catalysed by complex 1 (beta supernumerary subunits (NDUFB1:NDUFB5:NDUFB6:NDUFB10:NDUFB2:NDUFB3:NDUFB4:NDUFB7:NDUFB8:NDUFB9:NDUFB11):Fe-S supernumerary subunits (NDUFS6:NDUFS4:NDUFS5):alpha supernumerary subunits (NDUFA3:NDUFA5:NDUFA8:NDUFA10 {phosphorylated}:NDUFAB1:NDUFA1:NDUFA2:COXFA4:NDUFA6:NDUFA7:NDUFA9:NDUFA11:NDUFA12:NDUFA13):NDUFS1:NDUFS7:NDUFV3:MT-ND4:MT-ND6:NDUFV2:NDUFS2:NDUFS3:NDUFS8:NDUFV1:MT-ND1:MT-ND2:MT-ND3:MT-ND5:MT-ND4L:e-) [mitochondrial matrix]; PMID 25991374)
35. F(1) [mitochondrion] + F(0) [mitochondrial matrix] => F-ATPase (F(0):F(1)) [mitochondrial matrix] (association; PMID 29440398, 21524994)
36. e- => e- (transport; catalysed by Q [mitochondrial matrix])
37. (degraded) + mt DNA encoded OXPHOS units (complex 1 (MT-ND4:MT-ND1:MT-ND5:MT-ND6:MT-ND3:MT-ND2:MT-ND4L):complex 4 (MT-CO1:MT-CO3:MT-CO2):complex 5 (MT-ATP8:MT-ATP6):complex 3 (MT-CYB)) [mitochondrial matrix] => complex 3 (mt CYB subunit (MT-CYB:heme b):Fe-S subunit (UQCRFS1:Fe-S):UQCRFS1P1:UQCR10:UQCRC1:UQCRH:UQCRQ:BCS1L:UQCR11:UQCRB:UQCRC2:e-) [mitochondrial matrix] (catalysed by OXPHOS factors (complex 3 assembly (HCCS:BCS1L:COX7A2):Fe-S subunit assembly (NUBPL:FDXR:FDX2:LYRM7):complex 2 assembly (SDHAF2:SDHAF1):complex 4 assembly (CMC1:COA4:COA6:COA7:COX14:COX20:HIGD1A:CHCHD7:COA1:COA3:COA5:COA8:COX10:COX11:COX15:COX16:COX17:COX18:COX19:HIGD2A):complex 1 assembly (NDUFAF5:NDUFAF3:NUBPL:FOXRED1:COA1:DMAC1:NDUFAF4:NDUFAF1:ECSIT:NDUFAF2:ACAD9:DMAC2:COA7:NDUFAF6:NDUFAF7:NDUFAF8)) [mitochondrial matrix]; PMID 23149385, 30030361)
38. complex 3 (mt CYB subunit (MT-CYB:heme b):Fe-S subunit (UQCRFS1:Fe-S):UQCRFS1P1:UQCR10:UQCRC1:UQCRH:UQCRQ:BCS1L:UQCR11:UQCRB:UQCRC2:e-) [mitochondrial matrix] => H+ [mitochondrion] (transport; PMID 31115493)
39. NADH [mitochondrial matrix] => NAD+ [mitochondrial matrix] + H+ [mitochondrial matrix] + e- (catalysed by complex 1 (beta supernumerary subunits (NDUFB1:NDUFB5:NDUFB6:NDUFB10:NDUFB2:NDUFB3:NDUFB4:NDUFB7:NDUFB8:NDUFB9:NDUFB11):Fe-S supernumerary subunits (NDUFS6:NDUFS4:NDUFS5):alpha supernumerary subunits (NDUFA3:NDUFA5:NDUFA8:NDUFA10 {phosphorylated}:NDUFAB1:NDUFA1:NDUFA2:COXFA4:NDUFA6:NDUFA7:NDUFA9:NDUFA11:NDUFA12:NDUFA13):NDUFS1:NDUFS7:NDUFV3:MT-ND4:MT-ND6:NDUFV2:NDUFS2:NDUFS3:NDUFS8:NDUFV1:MT-ND1:MT-ND2:MT-ND3:MT-ND5:MT-ND4L:e-) [mitochondrial matrix]; PMID 19355884)
40. (degraded) + mt DNA encoded OXPHOS units (complex 1 (MT-ND4:MT-ND1:MT-ND5:MT-ND6:MT-ND3:MT-ND2:MT-ND4L):complex 4 (MT-CO1:MT-CO3:MT-CO2):complex 5 (MT-ATP8:MT-ATP6):complex 3 (MT-CYB)) [mitochondrial matrix] => complex 4 (MT-CO1:COX4I1:COX5A:COX6A2:COX6B2:COX7A2:COX8C:MT-CO2:MT-CO3:COX4I2:COX5B:COX6A1:COX6B1:COX6C:COX7A1:COX7B:COX7B2:COX7C:COX8A:e-) [mitochondrial matrix] (catalysed by OXPHOS factors (complex 3 assembly (HCCS:BCS1L:COX7A2):Fe-S subunit assembly (NUBPL:FDXR:FDX2:LYRM7):complex 2 assembly (SDHAF2:SDHAF1):complex 4 assembly (CMC1:COA4:COA6:COA7:COX14:COX20:HIGD1A:CHCHD7:COA1:COA3:COA5:COA8:COX10:COX11:COX15:COX16:COX17:COX18:COX19:HIGD2A):complex 1 assembly (NDUFAF5:NDUFAF3:NUBPL:FOXRED1:COA1:DMAC1:NDUFAF4:NDUFAF1:ECSIT:NDUFAF2:ACAD9:DMAC2:COA7:NDUFAF6:NDUFAF7:NDUFAF8)) [mitochondrial matrix]; PMID 23149385, 30030361)
41. damaged mt DNA gene [mitochondrial nucleoid] => mt DNA gene [mitochondrial nucleoid] (catalysed by TFAM [mitochondrial nucleoid], mt DNA repair (POLG:ERCC6:ERCC8) [mitochondrial nucleoid]; requires mt dNTP pool (TK2:RRM2B:DGUOK:SUCLA2:SUCLG1) [mitochondrial nucleoid]; PMID 23149385)
42. mt DNA gene [mitochondrial nucleoid] => mt mRNA [mitochondrial nucleoid] (requires TFAM [mitochondrial nucleoid], mt transcription (TFB1M:TFB2M:POLRMT) [mitochondrial nucleoid]; inhibited by damaged mt DNA gene [mitochondrial nucleoid]; PMID 23149385)
43. mt DNA gene [mitochondrial nucleoid] => mt tRNAs (MT-TE mRNA:MT-TK mRNA:MT-TN mRNA:MT-TQ mRNA:MT-TR mRNA:MT-TW mRNA:MT-RNR1 mRNA:MT-TC mRNA:MT-TF mRNA:MT-TH mRNA:MT-TI mRNA:MT-TL1 mRNA:MT-TL2 mRNA:MT-TP mRNA:MT-TS1 mRNA:MT-TS2 mRNA:MT-TT mRNA:MT-TV mRNA) [mitochondrial nucleoid] (catalysed by mt tRNA synthetase (GARS1:AARS2:DARS2:KARS1:RARS2) [mitochondrial nucleoid], TRMT1 [mitochondrial nucleoid]; PMID 23149385)
44. mt DNA gene [mitochondrial nucleoid] => damaged mt DNA gene [mitochondrial nucleoid] (catalysed by mt DNA damage [mitochondrial nucleoid]; PMID 23149385)
45. mt mRNA [mitochondrial nucleoid] + mt tRNAs (MT-TE mRNA:MT-TK mRNA:MT-TN mRNA:MT-TQ mRNA:MT-TR mRNA:MT-TW mRNA:MT-RNR1 mRNA:MT-TC mRNA:MT-TF mRNA:MT-TH mRNA:MT-TI mRNA:MT-TL1 mRNA:MT-TL2 mRNA:MT-TP mRNA:MT-TS1 mRNA:MT-TS2 mRNA:MT-TT mRNA:MT-TV mRNA) [mitochondrial nucleoid] => mt DNA encoded OXPHOS units (complex 1 (MT-ND4:MT-ND1:MT-ND5:MT-ND6:MT-ND3:MT-ND2:MT-ND4L):complex 4 (MT-CO1:MT-CO3:MT-CO2):complex 5 (MT-ATP8:MT-ATP6):complex 3 (MT-CYB)) [mitochondrial matrix] (requires mt translation (TSFM:TUFM:GFM1:MTRFR:TWNK) [mitochondrial nucleoid], mt ribosomal proteins (MRPL3:MRPS16:MRPS22) [mitochondrial nucleoid], Nsp8-affected mt ribosomal proteins (MRPS27:MRPS5:MRPS25:MRPS2) {active} [mitochondrial nucleoid]; PMID 23149385)
46. (degraded) + NDUFA1 [mitochondrial matrix] + NDUFB9 [mitochondrial matrix] + mt DNA encoded OXPHOS units (complex 1 (MT-ND4:MT-ND1:MT-ND5:MT-ND6:MT-ND3:MT-ND2:MT-ND4L):complex 4 (MT-CO1:MT-CO3:MT-CO2):complex 5 (MT-ATP8:MT-ATP6):complex 3 (MT-CYB)) [mitochondrial matrix] => complex 1 (beta supernumerary subunits (NDUFB1:NDUFB5:NDUFB6:NDUFB10:NDUFB2:NDUFB3:NDUFB4:NDUFB7:NDUFB8:NDUFB9:NDUFB11):Fe-S supernumerary subunits (NDUFS6:NDUFS4:NDUFS5):alpha supernumerary subunits (NDUFA3:NDUFA5:NDUFA8:NDUFA10 {phosphorylated}:NDUFAB1:NDUFA1:NDUFA2:COXFA4:NDUFA6:NDUFA7:NDUFA9:NDUFA11:NDUFA12:NDUFA13):NDUFS1:NDUFS7:NDUFV3:MT-ND4:MT-ND6:NDUFV2:NDUFS2:NDUFS3:NDUFS8:NDUFV1:MT-ND1:MT-ND2:MT-ND3:MT-ND5:MT-ND4L:e-) [mitochondrial matrix] (catalysed by OXPHOS factors (complex 3 assembly (HCCS:BCS1L:COX7A2):Fe-S subunit assembly (NUBPL:FDXR:FDX2:LYRM7):complex 2 assembly (SDHAF2:SDHAF1):complex 4 assembly (CMC1:COA4:COA6:COA7:COX14:COX20:HIGD1A:CHCHD7:COA1:COA3:COA5:COA8:COX10:COX11:COX15:COX16:COX17:COX18:COX19:HIGD2A):complex 1 assembly (NDUFAF5:NDUFAF3:NUBPL:FOXRED1:COA1:DMAC1:NDUFAF4:NDUFAF1:ECSIT:NDUFAF2:ACAD9:DMAC2:COA7:NDUFAF6:NDUFAF7:NDUFAF8)) [mitochondrial matrix]; PMID 23149385, 30030361)
47. mt replication (MTPAP:POLG:POLG2:MTFMT) [mitochondrial nucleoid] triggers mt DNA replication [mitochondrial nucleoid] (PMID 23149385)
48. (synthesis) => mt DNA gene [mitochondrial nucleoid] (inhibited by mt DNA damage [mitochondrial nucleoid]; catalysed by mt DNA replication [mitochondrial nucleoid]; PMID 23149385)
49. mt dNTP pool (TK2:RRM2B:DGUOK:SUCLA2:SUCLG1) [mitochondrial nucleoid] modulates mt DNA replication [mitochondrial nucleoid] (PMID 23149385)
50. (synthesis) => NDUFB9 [mitochondrial matrix] (inhibited by ORF9c [mitochondrial matrix])
51. (synthesis) => NDUFA1 [mitochondrial matrix] (inhibited by ORF9c [mitochondrial matrix])
52. (synthesis) => ACAD9 [mitochondrial matrix] (inhibited by ORF9c [mitochondrial matrix])
53. (synthesis) => ECSIT [mitochondrial matrix] (inhibited by ORF9c [mitochondrial matrix])
54. (degraded) + ACAD9 [mitochondrial matrix] + ECSIT [mitochondrial matrix] + NDUFAF7 [mitochondrial matrix] => OXPHOS factors (complex 3 assembly (HCCS:BCS1L:COX7A2):Fe-S subunit assembly (NUBPL:FDXR:FDX2:LYRM7):complex 2 assembly (SDHAF2:SDHAF1):complex 4 assembly (CMC1:COA4:COA6:COA7:COX14:COX20:HIGD1A:CHCHD7:COA1:COA3:COA5:COA8:COX10:COX11:COX15:COX16:COX17:COX18:COX19:HIGD2A):complex 1 assembly (NDUFAF5:NDUFAF3:NUBPL:FOXRED1:COA1:DMAC1:NDUFAF4:NDUFAF1:ECSIT:NDUFAF2:ACAD9:DMAC2:COA7:NDUFAF6:NDUFAF7:NDUFAF8)) [mitochondrial matrix] (PMID 23149385, 30030361)
55. TFAM [mitochondrial nucleoid] stimulates mt DNA replication [mitochondrial nucleoid] (PMID 23149385)
56. (synthesis) => NDUFAF7 [mitochondrial matrix] (inhibited by Nsp7 [mitochondrial matrix])
57. TRMT1 [mitochondrial nucleoid] => (degraded) (catalysed by Nsp5 [mitochondrial matrix])
58. Nsp14 [mitochondrial matrix] + SIRT5 [mitochondrial matrix] => Nsp14:SIRT5 [mitochondrial matrix] (PMID 32353859)
59. SOD1 {succinylated} => SOD1 {desuccinylated, active} [mitochondrial matrix] (PMID 24140062)
60. SOD1 {desuccinylated, active} [mitochondrial matrix] inhibits reactive oxygen species metabolic process [mitochondrial matrix] (PMID 24140062)
61. SIRT5 [mitochondrial matrix] + SOD1 {succinylated} [mitochondrial matrix] => SIRT5:SOD1 {succinylated} [mitochondrial matrix] (PMID 24140062)
62. SIRT5 [mitochondrial matrix] + suramin [mitochondrial matrix] => SIRT5:suramin [mitochondrial matrix] (PMID 17355872)
63. Nsp8-affected mt ribosomal proteins (MRPS25:MRPS27:MRPS5:MRPS2) [mitochondrial nucleoid] => Nsp8-affected mt ribosomal proteins (MRPS27:MRPS5:MRPS25:MRPS2) {active} [mitochondrial nucleoid] (inhibited by Nsp8 [mitochondrial matrix])
64. SOD2 {acetylated} [mitochondrial matrix] => SOD2 [mitochondrial matrix] (catalysed by SIRT3 [mitochondrial matrix]; PMID 26071769)
65. mitochondrial proteins [cell] => mitochondrial proteins [mitochondrial matrix] (transport; catalysed by TOM complex (TOMM7:TOMM22:TOMM70) [mitochondrion], TIMM23:TIMM17A:TIMM17B [mitochondrial matrix], TIM complex (TIMM22:TIMM10:TIMM29:TIMM10B:TIMM9) [mitochondrial matrix]; inhibited by ORF9b [cell], TIM complex:Nsp4 (TIMM22:Nsp4:TIMM interaction (TIMM29:TIMM9:Nsp4:TIMM10B:TIMM10)) [mitochondrial matrix]; PMID 32353859)
66. Nsp4 [mitochondrion] + TIM complex (TIMM22:TIMM10:TIMM29:TIMM10B:TIMM9) [mitochondrial matrix] => TIM complex:Nsp4 (TIMM22:Nsp4:TIMM interaction (TIMM29:TIMM9:Nsp4:TIMM10B:TIMM10)) [mitochondrial matrix] (association; PMID 32353859)
67. mitochondrial proteins [mitochondrial matrix] stimulates mitochondrial oragnisation [mitochondrial matrix] (PMID 32353859)
68. Nsp4 [cell] + DNAJC11 [mitochondrial matrix] => DNAJC11:Nsp4 [mitochondrial matrix] (association; PMID 32353859)
69. CHCHD4 {reduced} [mitochondrion] + GFER {oxidized}:FAD [mitochondrion] + O2 [mitochondrion] => CHCHD4 {oxidized} [mitochondrion] + GFER {reduced} [mitochondrion] + H2O2 [mitochondrion] + e- [mitochondrial matrix] (requires GFER {oxidized}:FAD [mitochondrion]; stimulated by CHCHD4 substrates {folded} [mitochondrion]; PMID 33599699)
70. e- [mitochondrial matrix] => e- (PMID 33599699)
71. GFER {reduced} [mitochondrion] => GFER {oxidized} [mitochondrion] (PMID 20593814, 15683237)
72. Nsp10 [mitochondrion] + GFER {oxidized} [mitochondrion] => GFER:Nsp10 [mitochondrion] (PMID 32353859)
73. GFER {oxidized} [mitochondrion] + FAD [mitochondrion] => GFER {oxidized}:FAD [mitochondrion] (modulated by GFER:Nsp10 [mitochondrion]; PMID 20593814, 15683237)
74. CHCHD4 substrates {reduced} [mitochondrion] + CHCHD4 {oxidized} [mitochondrion] => CHCHD4 substrates {folded} [mitochondrion] + CHCHD4 {reduced} [mitochondrion] (PMID 33599699)
75. CHCHD4 substrates {folded} [mitochondrion] stimulates mitochondrial oragnisation [mitochondrial matrix] (PMID 33599699)
76. Nsp4 [cell] => Nsp4 [mitochondrion] (transport; stimulated by TOM complex (TOMM7:TOMM40:TOMM5:TOMM22:TOMM20:TOMM70) [mitochondrion]; PMID 32353859)
77. CHCHD4 substrates (GFER:COX6B2:COX6B1:UQCRH:NDUFA8:NDUFAF8:NDUFS8:NDUFB7:COA4:COA5:CMC4:CMC2:CMC1:COA6:COX19:COX17:NDUFS5:MIX23:APEX1:PGAM5:AK2:COA7:ATP23:MICU1:NDUFB10:TIMM13:TIMM10B:TIMM10:TIMM9:TIMM8B:TIMM8A) {reduced} [cell] => CHCHD4 substrates {reduced} [mitochondrion] (transport; requires TOM complex [mitochondrion]; PMID 33599699)
78. CHCHD4 [cell] => CHCHD4 {oxidized} [mitochondrion] (transport; possibly catalysed by AIFM1:CHCHD4 {N-terminal} [cell]; PMID 33599699)
79. remdesivir [cell] and AK2 triggers defense response to virus [cell] (PMID 32869031, 42363837)
80. CHCHD4 {N-terminal} [cell] + AIFM1 [cell] + NADH [cell] => AIFM1:CHCHD4 {N-terminal} [cell] (PMID 33599699)
81. TIMM8B + ORF10 [cell] => TIMM8B:ORF10 [cell] (PMID 34863825)
82. (synthesis) => TIMM10 (possibly inhibited by male gender [cell]; PMID 33072849)

Genes: MRPS27, MRPS5, MRPS25, MRPS2, ATP5F1D, ATP5F1A, ATP5F1B, ATP5F1C, ATP5F1E, ATP5F1EP2, CYTB, TIMM23, TIMM17A, TIMM17B, SDHAF2, SDHAF1, NDUFB1, NDUFB5, NDUFB6, NDUFB10, NDUFB2, NDUFB3, NDUFB4, NDUFB7, NDUFB8, NDUFB9, NDUFB11, NDUFAF5, NDUFAF3, NUBPL, FOXRED1, COA1, DMAC1, NDUFAF4, NDUFAF1, ECSIT, NDUFAF2, ACAD9, DMAC2, COA7, NDUFAF6, NDUFAF7, NDUFAF8, FDXR, FDX2, LYRM7, SDHA, SDHD, SDHC, TFB1M, TFB2M, POLRMT, ATP5MC3, ATP5MF, ATP8, ATP5PD, ATP5MC1, ATP5MC2, ATP5PO, ATP5ME, ATP5MG, ATP5PB, ATP5PF, UQCRFS1, MTPAP, POLG, POLG2, MTFMT, UQCRFS1P1, UQCR10, UQCRC1, UQCRH, UQCRQ, BCS1L, UQCR11, UQCRB, UQCRC2, TK2, RRM2B, DGUOK, SUCLA2, SUCLG1, COX1, COX3, COX2, TRNE, TRNK, TRNN, TRNQ, TRNR, TRNW, RNR1, TRNC, TRNF, TRNH, TRNI, TRNL1, TRNL2, TRNP, TRNS1, TRNS2, TRNT, TRNV, SDHB, NDUFA3, NDUFA5, NDUFA8, NDUFA10, NDUFAB1, NDUFA1, NDUFA2, COXFA4, NDUFA6, NDUFA7, NDUFA9, NDUFA11, NDUFA12, NDUFA13, MRPL3, MRPS16, MRPS22, ATP6, ATP5MK, ATP5IF1, ATP5MJ, NDUFS6, NDUFS4, NDUFS5, NDUFS1, NDUFS7, NDUFV3, ND4, ND6, NDUFV2, NDUFS2, NDUFS3, NDUFS8, NDUFV1, ND1, ND2, ND3, ND5, PRDX2, PRDX5, PRDX1, PRDX6, PRDX3, TSFM, TUFM, GFM1, MTRFR, TWNK, ERCC6, ERCC8, HCCS, COX7A2, COX4I1, COX5A, COX6A2, COX6B2, COX8C, COX4I2, COX5B, COX6A1, COX6B1, COX6C, COX7A1, COX7B, COX7B2, COX7C, COX8A, CMC1, COA4, COA6, COX14, COX20, HIGD1A, CHCHD7, COA3, COA5, COA8, COX10, COX11, COX15, COX16, COX17, COX18, COX19, HIGD2A, GARS1, AARS2, DARS2, KARS1, RARS2, TOMM7, TOMM22, TOMM70, TIMM22, TIMM10, TIMM29, TIMM10B, TIMM9, TOMM40, TOMM5, TOMM20, ND4L, DNAJC11, AIFM1, CHCHD4, GFER, TIMM8B, SIRT5, SOD1, CMC4, CMC2, MIX23, APEX1, PGAM5, AK2, ATP23, MICU1, TIMM13, TIMM8A, TFAM, SIRT3, SOD2, TXNRD2, GSR, GPX4, TRMT1, GPX1, CAT, CYCS, TXN2

Small molecules and drugs: FAD, FADH2, Fe-S, paraquat, heme b, e-, H+, suramin, HO, hydroxide, ATP, glutathione, glutathione disulfide, ADP, NADH, NAD+, Pi, O2-, O2, H2O2, Q, ubiquinol, Fe3+, Fe2+, H2O, NADP(+), NADPH, superoxide, remdesivir, ROS

Outcomes and processes: mt DNA damage, mt DNA replication, TCA, male gender, defense response to virus, reactive oxygen species metabolic process, mitochondrial oragnisation, mitochondrial energy production

Map: Electron Transport Chain disruption
COVID-19 Disease Map.
Authors: Julia Scheel, University of Rostock, Germany Description: The diagram describes the disruption of the Electron Transport Chain by the SARS-CoV-2 proteins